# tRNA-guanine transglycosylase complex
Organism: Homo sapiens
Complex Portal accession: CPX-6662
Also called: Queuine tRNA-ribosyltransferase complex; QTRT1-QTRTD1 transglycosylase complex; TGT complex
Assembly: Heterodimer

Catalyzes the base-exchange of a guanine (G) residue with queuine (Q) at position 34 (anticodon wobble position) in tRNAs with GUN anticodons (tRNA-Asp, -Asn, -His and Tyr), resulting in the hypermodified nucleoside queuosine (7-(((4,5-cis-dihydroxy-2-cyclopenten-1-yl)amino)methyl)-7-deazaguanosine). Q34 appears to enhance the speed of translation of C-ending codons but reduced that of U-ending codons. In human cytoplasm, tRNAs for His and Asn have queuosine, whilst in mitochondria, queuosine occurs at the wobble positions of tRNAs for Tyr, His, Asn and Asp.

Gene Ontology: transferase complex (GO:1990234); mitochondrial outer membrane (GO:0005741); queuine tRNA-ribosyltransferase activity (GO:0008479)

Components:
1. zinc(2+) (CHEBI:29105), 2 copies
2. QTRT1 (Queuine tRNA-ribosyltransferase catalytic subunit 1, UniProt Q9BXR0), 1 copy
3. QTRT2 (Queuine tRNA-ribosyltransferase accessory subunit 2, UniProt Q9H974), 1 copy

EC: 2.4.2.64
Rhea reactions: RHEA:16633
Reactome: R-HSA-6782406
Evidence: physical interaction evidence used in manual assertion (ECO:0000353); intact:EBI-26963022
References: PMID 33658722, PMID 20354154